Carotenoid biosynthesis

150 reactions in ModelSEED biochemistry, ordered through shared intermediates.

1. farnesyl-diphosphate:farnesyl-diphosphate farnesyltransferase (rxn00498): 2 Farnesyldiphosphate => PPi + Presqualene diphosphate. EC 2.5.1.-, 2.5.1.103, 2.5.1.21, 2.5.1.96
2. presqualene-diphosphate diphosphate-lyase (15-cis-4,4'-diapophytoene-forming) (rxn16635): Presqualene diphosphate <=> PPi + Dehydrosqualene. EC 2.5.1.96
3. 4,4'-diapophytoene:FAD oxidoreductase (rxn07468): Dehydrosqualene => 6 H+ + 4,4'-Diaponeurosporene. EC 1.3.8.2
4. 4,4'-diaponeurosporene,AH2:oxygen 4-oxidoreductase (rxn07469): 4,4'-Diaponeurosporene => 4,4'-Diaponeurosporenic acid. EC 1.14.99.44
5. 4,4'-diaponeurosporenoate glucosyltransferase (rxn07470): 4,4'-Diaponeurosporenic acid => Glycosyl-4,4'-diaponeurosporenoate. EC 2.4.1.-
6. Geranylgeranyl-diphosphate:geranylgeranyl-diphosphate geranylgeranyltransferase (rxn01489): 2 Geranylgeranyl diphosphate => PPi + Prephytoene diphosphate. EC 2.5.1.32, 2.5.1.99
7. prephytoene diphosphate:geranylgeranyl-diphosphate geranylgeranyltransferase (rxn02945): Prephytoene diphosphate <=> PPi + 15-cis-Phytoene. EC 2.5.1.32
8. 15-cis-phytoene:plastoquinone oxidoreductase (rxn16496): 15-cis-Phytoene + Plastoquinone <=> Plastoquinol + 15,9'-dicis-Phytofluene. EC 1.3.5.5
9. 15,9'-dicis-phytofluene:plastoquinone oxidoreductase (rxn16497): Plastoquinone + 15,9'-dicis-Phytofluene <=> Plastoquinol + 9,15,9'-tricis-zeta-Carotene. EC 1.3.5.5
10. 9,15,9'-tricis-zeta-carotene cis-trans-isomerase (rxn16498): 9,15,9'-tricis-zeta-Carotene <=> 9,9'-Di-cis-zeta-carotene. EC 5.2.1.12; dG'0 0.0 +/- 0.0 kcal/mol (eQuilibrator)
11. 9,9'-dicis-zeta-carotene:quinone oxidoreductase (rxn16499): 9,9'-Di-cis-zeta-carotene + C15602 <=> 7,9,9'-tricis-Neurosporene + p-Hydroquinone. EC 1.3.5.6
12. 7,9,9'-tricis-neurosporene:quinone oxidoreductase (rxn16501): C15602 + 7,9,9'-tricis-Neurosporene <=> 7,9,7',9'-Tetra-cis-lycopene + p-Hydroquinone. EC 1.3.5.6
13. 7,9,7',9'-tetracis-lycopene cis-trans-isomerase (rxn07343): 7,9,7',9'-Tetra-cis-lycopene <=> Lycopene. EC 5.2.1.-, 5.2.1.13; dG'0 0.0 +/- 0.0 kcal/mol (eQuilibrator)
14. carotenoid beta-end group lyase (decyclizing) (rxn03646): Lycopene => gamma-Carotene. EC 5.5.1.19
15. lycopene hydro-lyase (1-hydroxy-1,2-dihydrolycopene-forming) (rxn07347): H2O + gamma-Carotene <=> 1'-Hydroxy-gamma-carotene. EC 2.4.1.8, 3.2.1.20, 4.2.1.131; dG'0 -1.6 +/- 0.5 kcal/mol (eQuilibrator)
16. R07517 (rxn07348): 1'-Hydroxy-gamma-carotene <=> 2 H+ + Myxocoxanthin. EC 1.14.99.-; dG'0 2.0 +/- 0.5 kcal/mol (eQuilibrator)
17. R06958 (rxn04767): Abscisic alcohol => 2 H+ + Abscisic aldehyde. dG'0 -6.6 +/- 0.5 kcal/mol (eQuilibrator)
18. abscisic-aldehyde:oxygen oxidoreductase (rxn04766): H2O + O2 + Abscisic aldehyde => H2O2 + H+ + (-)-ABA. EC 1.2.3.14
19. abscisate,NADPH:oxygen oxidoreductase (8'-hydroxylating) (rxn04981): NADPH + O2 + H+ + (-)-ABA => H2O + NADP + 8'-Hydroxyabscisate. EC 1.14.13.93
20. R07576 (rxn07407): 8'-Hydroxyabscisate => Phaseic acid
21. R06959 (rxn04768): Abscisic alcohol => (-)-ABA
22. UDP-D-glucose:abscisate beta-D-glucosyltransferase (rxn07406): UDP-glucose + (-)-ABA <=> UDP + Abscisic acid glucose ester. EC 2.4.1.263; dG'0 2.7 +/- 0.7 kcal/mol (eQuilibrator)
23. beta-D-glucopyranosyl abscisate glucohydrolase (rxn16569): H2O + Abscisic acid glucose ester => D-Glucose + H+ + (-)-ABA. EC 3.2.1.175; dG'0 -7.3 +/- 0.7 kcal/mol (eQuilibrator)
24. R06956 (rxn04765): Xanthoxic acid <=> 2 H+ + (-)-ABA
25. R07577 (rxn07408): Dihydrophaseic acid => 2 H+ + Phaseic acid. dG'0 -11.3 +/- 0.6 kcal/mol (eQuilibrator)
26. R07656 (rxn07471): Staphyloxanthin => Glycosyl-4,4'-diaponeurosporenoate. EC 2.3.1.-
27. 4,4'-diapophytoene:FAD oxidoreductase (rxn16594): FADH2 + 4,4'-Diapolycopene => FAD + 4,4'-Diaponeurosporene. EC 1.3.8.2
28. 4,4'-diapophytoene:FAD oxidoreductase (rxn39847): 3 FADH2 + 4,4'-Diaponeurosporene => 3 FAD + Dehydrosqualene. EC 1.3.8.o
29. R05345 (rxn03648): beta-Carotene => Echinenone
30. echinenone,NADH:oxygen 3'-oxidoreductase (rxn07392): Echinenone => 3-Hydroxyechinenone. EC 1.14.13.-, 1.14.13.129
31. R07566 (rxn07397): 3-Hydroxyechinenone => Adonirubin
32. phoenicoxanthin,NADH:oxygen 3'-oxidoreductase (rxn07403): Adonirubin => Astaxanthin. EC 1.14.13.-, 1.14.13.129
33. R08102 (rxn07891): Astaxanthin <=> Astaxanthin diester
34. zeaxanthin,NADH:oxygen oxidoreductase (rxn04755): NADH + O2 + H+ + Zeaxanthin => H2O + NAD + Antheraxanthin. EC 1.14.13.90
35. zeaxanthin,NADH:oxygen oxidoreductase (rxn04756): NADH + O2 + H+ + Antheraxanthin => H2O + NAD + Violaxanthin. EC 1.14.13.90
36. violaxanthin-neoxanthin isomerase (epoxide-opening) (rxn04757): Violaxanthin <=> Neoxanthin. EC 5.3.99.9
37. R06949 (rxn04758): Neoxanthin <=> 9'-cis-Neoxanthin
38. violaxanthin-neoxanthin isomerase (epoxide-opening) (rxn04760): 9'-cis-Neoxanthin <=> 9-cis-Violaxanthin. EC 5.3.99.9
39. 9-cis-Violaxanthin:9-cis-epoxycarotenoid dioxygenase (rxn04762): O2 + 9-cis-Violaxanthin => Xanthoxin + C25-Epoxy-apo-aldehyde. EC 1.13.11.51
40. xanthoxin:NAD+ oxidoreductase (rxn04763): NAD + Xanthoxin <=> NADH + H+ + Abscisic aldehyde. EC 1.1.1.288
41. R06950 (rxn04759): Violaxanthin <=> 9-cis-Violaxanthin. dG'0 0.0 +/- 0.0 kcal/mol (eQuilibrator)
42. 9'-cis-Neoxanthin:9-cis-epoxycarotenoid dioxygenase (rxn04761): O2 + 9'-cis-Neoxanthin => Xanthoxin + C25-Allenic-apo-aldehyde. EC 1.13.11.51
43. R06955 (rxn04764): Xanthoxin => Xanthoxic acid
44. carotenoid beta-end group lyase (decyclizing) (rxn04771): delta-Carotene => alpha-Carotene. EC 5.5.1.-, 5.5.1.19
45. alpha-carotene,NADH:oxygen 3-oxidoreductase (rxn07361): alpha-Carotene => Zeinoxanthin. EC 1.14.13.-, 1.14.13.129
46. Zeinoxanthin,hydrogen-donor:oxygen oxidoreductase (3'-hydroxylating) (rxn07362): Zeinoxanthin => Lutein. EC 1.14.99.45
47. carotenoid psi-end group lyase (decyclizing) (rxn04772): Lycopene => delta-Carotene. EC 5.5.1.18
48. carotenoid psi-end group lyase (decyclizing) (rxn07631): delta-Carotene => epsilon-Carotene. EC 5.5.1.18
49. violaxanthin:ascorbate oxidoreductase (rxn04962): L-Ascorbate + H+ + Violaxanthin <=> H2O + Dehydroascorbate + Antheraxanthin. EC 1.10.99.3
50. antheraxanthin:ascorbate oxidoreductase (rxn04963): L-Ascorbate + H+ + Antheraxanthin <=> H2O + Dehydroascorbate + Zeaxanthin. EC 1.10.99.3
51. zeaxanthin,NADPH:oxygen oxidoreductase (rxn04978): NADPH + O2 + H+ + Zeaxanthin => H2O + NADP + Antheraxanthin. EC 1.14.13.90
52. zeaxanthin,NAD(P)H:oxygen oxidoreductase (rxn04979): NADPH + O2 + H+ + Antheraxanthin => H2O + NADP + Violaxanthin. EC 1.14.13.90
53. violaxanthin-capsorubin isomerase (ketone-forming) (rxn05068): Violaxanthin <=> Capsorubin. EC 5.3.99.8
54. prephytoene diphosphate:geranylgeranyl-diphosphate geranylgeranyltransferase (rxn05031): Prephytoene diphosphate <=> PPi + Phytoene. EC 2.5.1.32
55. 15-cis-phytoene:plastoquinone oxidoreductase (rxn11619): Phytoene + A <=> Phytofluene + AH2. EC 1.3.5.5
56. zeta-Carotene, hydrogen-donor:oxygen oxidoreductase (rxn06790): O2 + zeta-Carotene + AH2 <=> 2 H2O + Neurosporene + A. EC 1.3.5.6, 1.3.99.26, 1.3.99.28, 1.3.99.30, 1.3.99.31
57. Neurosporene, hydrogen-donor:oxygen oxidoreductase (rxn06792): O2 + Neurosporene + AH2 <=> 2 H2O + Lycopene + A. EC 1.3.5.6, 1.3.99.26, 1.3.99.30, 1.3.99.31
58. lycopene hydro-lyase (1-hydroxy-1,2-dihydrolycopene-forming) (rxn07350): H2O + Lycopene <=> Rhodopin. EC 4.2.1.131; dG'0 -1.6 +/- 0.5 kcal/mol (eQuilibrator)
59. S-adenosyl-L-methionine:demethylspheroidene O-methyltransferase (rxn07358): S-Adenosyl-L-methionine + Rhodopin <=> S-Adenosyl-homocysteine + H+ + 3,4-Dihydroanhydrorhodovibrin. EC 2.1.1.210
60. lycopene hydro-lyase (1-hydroxy-1,2-dihydrolycopene-forming) (rxn07359): H2O + 3,4-Dihydroanhydrorhodovibrin <=> 3',4'-Dihydrorhodovibrin. EC 4.2.1.131; dG'0 -1.6 +/- 0.5 kcal/mol (eQuilibrator)
61. S-adenosyl-L-methionine:demethylspheroidene O-methyltransferase (rxn07360): S-Adenosyl-L-methionine + 3',4'-Dihydrorhodovibrin <=> S-Adenosyl-homocysteine + H+ + 3,4,3',4'-Tetrahydrospirilloxanthin. EC 2.1.1.210
62. antheraxanthin-capsanthin isomerase (ketone-forming) (rxn05069): Antheraxanthin <=> Capsanthin. EC 5.3.99.8
63. S-adenosyl-L-methionine:demethylspheroidene O-methyltransferase (rxn07352): S-Adenosyl-L-methionine + 3,4-Dehydrorhodopin <=> S-Adenosyl-homocysteine + H+ + Anhydrorhodovibrin. EC 2.1.1.-, 2.1.1.210
64. lycopene hydro-lyase (1-hydroxy-1,2-dihydrolycopene-forming) (rxn07353): H2O + Anhydrorhodovibrin <=> Rhodovibrin. EC 4.2.1.131; dG'0 -1.6 +/- 0.5 kcal/mol (eQuilibrator)
65. 1-hydroxy-1,2-dihydrolycopene:acceptor oxidoreductase (rxn15685): Rhodovibrin <=> 2 H+ + Hydroxyspirilloxanthin. EC 1.3.99.27; dG'0 2.0 +/- 0.5 kcal/mol (eQuilibrator)
66. S-adenosyl-L-methionine:demethylspheroidene O-methyltransferase (rxn07355): S-Adenosyl-L-methionine + Hydroxyspirilloxanthin <=> S-Adenosyl-homocysteine + H+ + Spirilloxanthin. EC 2.1.1.-, 2.1.1.210
67. R07525 (rxn07356): O2 + Spirilloxanthin => H2O + 2-Ketospirilloxanthin. EC 1.-.-.-
68. R07526 (rxn07357): O2 + 2-Ketospirilloxanthin => H2O + 2,2'-Diketospirilloxanthin. EC 1.-.-.-
69. lycopene hydro-lyase (1-hydroxy-1,2-dihydrolycopene-forming) (rxn07363): H2O + Neurosporene <=> Chloroxanthin. EC 4.2.1.131; dG'0 -1.6 +/- 0.5 kcal/mol (eQuilibrator)
70. demethylspheroidene O-methyltransferase (rxn07364): Chloroxanthin <=> Methoxyneurosporene. EC 2.1.1.-, 2.1.1.210
71. S-adenosyl-L-methionine:demethylspheroidene O-methyltransferase (rxn07366): S-Adenosyl-L-methionine + Demethylspheroidene <=> S-Adenosyl-homocysteine + H+ + Spheroidene. EC 2.1.1.210
72. lycopene hydro-lyase (1-hydroxy-1,2-dihydrolycopene-forming) (rxn07367): H2O + Spheroidene <=> Hydroxyspheroidene. EC 4.2.1.131; dG'0 -1.6 +/- 0.5 kcal/mol (eQuilibrator)
73. R07538 (rxn07369): O2 + Hydroxyspheroidene => H2O + Hydroxyspheroidenone. EC 1.-.-.-
74. lycopene hydro-lyase (1-hydroxy-1,2-dihydrolycopene-forming) (rxn07370): H2O + Spheroidenone <=> Hydroxyspheroidenone. EC 4.2.1.131; dG'0 -1.6 +/- 0.5 kcal/mol (eQuilibrator)
75. R07537 (rxn07368): O2 + Spheroidene => H2O + Spheroidenone. EC 1.-.-.-
76. R07541 (rxn07372): gamma-Carotene => 4 H+ + Chlorobactene
77. lycopene hydro-lyase (1-hydroxy-1,2-dihydrolycopene-forming) (rxn07374): H2O + Chlorobactene <=> Hydroxychlorobactene. EC 4.2.1.131; dG'0 -1.6 +/- 0.5 kcal/mol (eQuilibrator)
78. R07544 (rxn07375): Hydroxychlorobactene => Hydroxychlorobactene glucoside
79. R07545 (rxn07376): Hydroxychlorobactene glucoside <=> Hydroxychlorobactene glucoside ester
80. R07546 (rxn07377): 1'-Hydroxy-gamma-carotene => 1'-Hydroxy-gamma-carotene glucoside
81. R07547 (rxn07378): 1'-Hydroxy-gamma-carotene glucoside <=> 1'-Hydroxy-gamma-carotene glucoside ester
82. R07554 (rxn07385): (2'S)-Deoxymyxol 2'-(2,4-di-O-methyl-alpha-L-fucoside) => (3R,2'S)-Myxol 2'-(2,4-di-O-methyl-alpha-L-fucoside). EC 1.14.13.-
83. R07555 (rxn07386): gamma-Carotene => (2'S)-Deoxymyxol 2'-alpha-L-fucoside
84. R07556 (rxn07387): (2'S)-Deoxymyxol 2'-alpha-L-fucoside => (3R,2'S)-Myxol 2'-alpha-L-fucoside. EC 1.14.13.-
85. R07557 (rxn07388): (3R,2'S)-Myxol 2'-alpha-L-fucoside => (3S,2'S)-4-Ketomyxol 2'-alpha-L-fucoside
86. beta-carotene,NADH:oxygen 3-oxidoreductase (rxn07389): beta-Carotene => beta-Cryptoxanthin. EC 1.14.13.-, 1.14.13.129
87. beta-cryptoxanthin,NADH:oxygen 3'-oxidoreductase (rxn07390): beta-Cryptoxanthin => Zeaxanthin. EC 1.14.13.-, 1.14.13.129
88. R07571 (rxn07402): Zeaxanthin => Adonixanthin
89. R07573 (rxn07404): Adonixanthin => Astaxanthin
90. R07563 (rxn07394): Echinenone => Canthaxanthin
91. canthaxanthin,NADH:oxygen 3-oxidoreductase (rxn07399): Canthaxanthin => Adonirubin. EC 1.14.13.-, 1.14.13.129
92. phoenicoxanthin,NADH:oxygen 3'-oxidoreductase (rxn39824): NADH + O2 + H+ + Adonirubin => H2O + NAD + Astaxanthin
93. R07564 (rxn07395): beta-Cryptoxanthin => 3-Hydroxyechinenone
94. 3'-hydroxyechinenone,NADH:oxygen 3-oxidoreductase (rxn07400): 3-Hydroxyechinenone => Adonixanthin. EC 1.14.13.-, 1.14.13.129
95. UDP-glucose:zeaxanthin beta-D-glucosyltransferase (rxn07405): 2 UDP-glucose + Zeaxanthin <=> 2 UDP + 2 H+ + Zeaxanthin diglucoside. EC 2.4.1.276
96. R07578 (rxn07409): beta-Cryptoxanthin <=> Thermocryptoxanthin
97. R07579 (rxn07410): Thermocryptoxanthin <=> Thermozeaxanthin
98. R07581 (rxn07412): Thermozeaxanthin <=> Thermobiszeaxanthin
99. R07580 (rxn07411): Zeaxanthin <=> Thermozeaxanthin
100. R07834 (rxn07625): Rhodopin => Rhodopinal
101. R07843 (rxn07634): Rhodopinal => Rhodopinal glucoside
102. R07841 (rxn07632): Zeaxanthin => Caloxanthin
103. R07842 (rxn07633): Caloxanthin => Nostoxanthin
104. R07844 (rxn07635): Lycopene => (2S,2'S)-Oscillol
105. R07845 (rxn07636): (2S,2'S)-Oscillol => (2S,2'S)-Oscillol 2,2'-di(alpha-L-fucoside)
106. R07846 (rxn07637): Lycopene => R.g.-Keto I
107. R07847 (rxn07638): R.g.-Keto I => R.g.-Keto III
108. R07848 (rxn07639): R.g.-Keto I => Thiothece-474
109. R07849 (rxn07640): Thiothece-474 => 4 H+ + Okenone
110. R07852 (rxn07643): gamma-Carotene => (2'S)-Deoxymyxol 2'-(2,4-di-O-methyl-alpha-L-fucoside)
111. carotenoid beta-end group lyase (decyclizing) (rxn07646): beta-Zeacarotene => 7,8-Dihydro-beta-carotene. EC 5.5.1.19
112. R07857 (rxn07647): beta-Carotene => 4 H+ + beta-Isorenieratene
113. R07858 (rxn07648): beta-Isorenieratene => 4 H+ + Isorenieratene
114. carotenoid beta-end group lyase (decyclizing) (rxn11574): gamma-Carotene => beta-Carotene. EC 5.5.1.19
115. R08988 (rxn15892): beta-Carotene => Strigolactone ABC-rings
116. R08989 (rxn15893): Strigolactone ABC-rings => 5-Deoxystrigol
117. R08990 (rxn15894): 5-Deoxystrigol => Strigol. EC 1.14.13.-
118. 15-cis-phytoene:acceptor oxidoreductase (rxn11620): Phytofluene + A <=> zeta-Carotene + AH2. EC 1.3.5.5, 1.3.99.28, 1.3.99.29, 1.3.99.30, 1.3.99.31
119. 15-cis-phytoene:acceptor oxidoreductase (3,4-didehydrolycopene-forming) (rxn15683): O2 + Lycopene + AH2 <=> H2O + A + 3,4-Dehydrolycopene. EC 1.3.99.30
120. 1-hydroxy-1,2-dihydrolycopene:acceptor oxidoreductase (rxn15684): A + Rhodopin <=> AH2 + 3,4-Dehydrorhodopin. EC 1.3.99.27
121. alpha-carotene,hydrogen-donor:oxygen oxidoreductase (3'-hydroxylating) (rxn15705): O2 + alpha-Carotene + AH2 <=> H2O + A + alpha-Cryptoxanthin. EC 1.14.99.45
122. alpha-cryptoxanthin,NADH:oxygen 3-oxidoreductase (rxn15706): NADH + O2 + H+ + alpha-Cryptoxanthin => H2O + NAD + Lutein. EC 1.14.13.129
123. carotenoid beta-end group lyase (decyclizing) (rxn11625): Neurosporene => beta-Zeacarotene. EC 5.5.1.-, 5.5.1.19
124. 1-hydroxy-1,2-dihydrolycopene:acceptor oxidoreductase (rxn15686): Chloroxanthin <=> 2 H+ + Demethylspheroidene. EC 1.3.99.27; dG'0 2.0 +/- 0.5 kcal/mol (eQuilibrator)
125. echinenone,NADH:oxygen 3-oxidoreductase (rxn15689): NADH + O2 + H+ + Echinenone => H2O + NAD + 3-Hydroxyechinenone. EC 1.14.13.129
126. R07567 (rxn15691): 3-Hydroxyechinenone => Adonirubin
127. R07565 (rxn15690): beta-Cryptoxanthin => 3-Hydroxyechinenone
128. 3-hydroxyechinenone,NADH:oxygen 3'-oxidoreductase (rxn15692): NADH + O2 + H+ + 3-Hydroxyechinenone => H2O + NAD + Adonixanthin. EC 1.14.13.129
129. 4,4'-diapolycopene,AH2:oxygen oxidoreductase (4,4'-hydroxylating) (rxn16514): 4 O2 + 4 AH2 + 4,4'-Diapolycopene <=> 6 H2O + 4 A + 4,4'-Diapolycopenedial. EC 1.14.99.44
130. 15-cis-phytoene:acceptor oxidoreductase (rxn16538): 15-cis-Phytoene + A <=> Phytofluene + AH2. EC 1.3.99.28, 1.3.99.29, 1.3.99.30, 1.3.99.31
131. Zeinoxanthin,hydrogen-donor:oxygen oxidoreductase (3'-hydroxylating) (rxn39818): O2 + Zeinoxanthin + AH2 <=> H2O + Lutein + A
132. beta-D-glucopyranosyl abscisate glucohydrolase (rxn16570): H2O + Abscisic acid glucose ester => H+ + beta-D-Glucose + (-)-ABA. EC 3.2.1.175; dG'0 -7.2 +/- 0.6 kcal/mol (eQuilibrator)
133. beta-D-glucopyranosyl abscisate glucohydrolase (rxn16571): H2O + Abscisic acid glucose ester => H+ + (-)-ABA + alpha-D-Glucose. EC 3.2.1.175; dG'0 -7.2 +/- 0.6 kcal/mol (eQuilibrator)
134. torulene:oxygen 4',5'-oxidoreductase (bond-cleaving) (rxn16624): O2 + Torulene => 3-Methylbut-2-enal + 4'-Apo-beta,psi-caroten-4'-al. EC 1.13.11.59
135. 4'-apo-beta,psi-carotenal:NAD+ oxidoreductase (rxn16625): H2O + NAD + 4'-Apo-beta,psi-caroten-4'-al => NADH + 2 H+ + Neurosporaxanthin. EC 1.2.1.-, 1.2.1.82; dG'0 -8.6 +/- 0.4 kcal/mol (eQuilibrator)
136. RXN-11976.c (rxn22285): 3,4-Dehydrolycopene => Torulene. EC 2.5.1.32
137. CrtZ (rxn28386): NADH + O2 + H+ + beta-Carotene => H2O + NAD + beta-Cryptoxanthin. EC 1.14.13.129
138. CrtZ (rxn28387): NADH + O2 + H+ + beta-Cryptoxanthin => H2O + NAD + Zeaxanthin. EC 1.14.13.129
139. beta-carotene isomerase (rxn37739): beta-Carotene <=> 9-cis-beta-carotene. EC 5.2.1.-, 5.2.1.14; dG'0 0.0 +/- 0.0 kcal/mol (eQuilibrator)
140. 9-cis-beta-carotene 9',10'-cleavage dioxygenase (rxn37740): O2 + 9-cis-beta-carotene => beta-Ionone + 9-cis-10'-apo-beta-carotenal. EC 1.13.11.-, 1.13.11.68
141. 9-cis-10'-apo-beta-carotenal cleavage dioxygenase (rxn37741): 2 O2 + 9-cis-10'-apo-beta-carotenal => carlactone + (2E,4E,6E)-7-hydroxy-4-methylhepta-2,4,6-trienal. EC 1.13.11.-, 1.13.11.69
142. spirilloxanthin,reduced-ferredoxin:oxygen oxidoreductase (spirilloxanthin-2-one-forming) (rxn39815): O2 + Reducedferredoxin + Spirilloxanthin <=> H2O + Oxidizedferredoxin + 2-Ketospirilloxanthin. EC 1.14.15.9
143. spirilloxanthin,reduced-ferredoxin:oxygen oxidoreductase (spirilloxanthin-2-one-forming) (rxn39816): O2 + Reducedferredoxin + 2-Ketospirilloxanthin <=> H2O + Oxidizedferredoxin + 2,2'-Diketospirilloxanthin
144. alpha-carotene,NADH:oxygen 3-oxidoreductase (rxn39817): NADH + O2 + H+ + alpha-Carotene => H2O + NAD + Zeinoxanthin
145. demethylspheroidene O-methyltransferase (rxn39819): S-Adenosyl-L-methionine + Chloroxanthin <=> S-Adenosyl-homocysteine + H+ + Methoxyneurosporene
146. spheroidene,reduced-ferredoxin:oxygen oxidoreductase (spheroiden-2-one-forming) (rxn39820): O2 + Reducedferredoxin + Spheroidene <=> H2O + Oxidizedferredoxin + Spheroidenone
147. echinenone,NADH:oxygen 3'-oxidoreductase (rxn39821): NADH + O2 + H+ + Echinenone => H2O + NAD + 3-Hydroxyechinenone
148. 3'-hydroxyechinenone,NADH:oxygen 3-oxidoreductase (rxn39823): NADH + O2 + H+ + 3-Hydroxyechinenone => H2O + NAD + Adonixanthin
149. canthaxanthin,NADH:oxygen 3-oxidoreductase (rxn39822): NADH + O2 + H+ + Canthaxanthin => H2O + NAD + Adonirubin
150. 4,4'-diaponeurosporene,AH2:oxygen 4-oxidoreductase (rxn39848): 3 O2 + 3 AH2 + 4,4'-Diaponeurosporene <=> 4 H2O + 3 A + 4,4'-Diaponeurosporenic acid